Kinetic measurements of one enzymatic reaction
Homo sapiens: histone-lysine N-methyltransferase (EC 2.1.1.43), HHT1 (P61830), SETD7 (Q8WTS6). Source: Structural basis for the methylation site specificity of SET7/9 (PMID 16415881).
  - forward direction
  values for wildtype, pH 7.5: Km(Histone H3-K4) 2.9e-05 M, kcat(Histone H3-K4) 0.01833 s^-1, kcat/Km(Histone H3-K4) 6.333e+08 M^-1 s^-1
  values for mutant K317A, pH 7.0, 30.0 °C: Km(Histone H3-K4) 7.9e-06 M, kcat(Histone H3-K4) 0.02333 s^-1, kcat/Km(Histone H3-K4) 3e+09 M^-1 s^-1
  values for wildtype aa 120-366, pH 7.0, 30.0 °C: Km(Histone H3-K4) 0.00089 M, Km(Histone H3-K4) 0.0009 M, Km(Histone H3-K4) 0.0013 M, kcat(Histone H3-K4) 0.02 s^-1, kcat(Histone H3-K4) 0.001 s^-1, kcat(Histone H3-K4) 0.004833 s^-1, kcat/Km(Histone H3-K4) 2.167e+07 M^-1 s^-1, kcat/Km(Histone H3-K4) 1.117e+06 M^-1 s^-1, kcat/Km(Histone H3-K4) 3.667e+06 M^-1 s^-1, kcat/Km(Histone H3-K4) 8.333e+05 M^-1 s^-1
Homo sapiens: histone-lysine N-methyltransferase (EC 2.1.1.43), SETD7 (Q8WTS6). Source: Structural basis for the methylation site specificity of SET7/9 (PMID 16415881).
  - forward direction; rate law Michaelis-Menten; recombinant; pH 7, 30 °C; Km(Histone H3-K4) 0.00089 ± 6e-05 M, concentration(S-Adenosyl-L-methionine) 5e-05 M, kcat/Km(Histone H3-K4) 2.167e+07 ± 3.333e+06 M^-1 s^-1, concentration(Histone H3-K4) 5e-05 to 0.004 M, kcat 0.02 ± 0.003333 s^-1
  - forward direction; rate law Michaelis-Menten; recombinant; pH 7, 30 °C; kcat/Km(Histone H3-K4) 1.117e+06 ± 2e+05 M^-1 s^-1, kcat 0.001 ± 0.0001667 s^-1, Km(Histone H3-K4) 0.0009 ± 7e-05 M, concentration(S-Adenosyl-L-methionine) 5e-05 M, concentration(Histone H3-K4) 5e-05 to 0.004 M
  - forward direction; rate law Michaelis-Menten; recombinant; pH 7, 30 °C; Km(Histone H3-K4) 0.0013 ± 0.0002 M, concentration(S-Adenosyl-L-methionine) 5e-05 M, kcat/Km(Histone H3-K4) 3.667e+06 ± 6.667e+05 M^-1 s^-1, concentration(Histone H3-K4) 5e-05 to 0.004 M, kcat 0.004833 ± 0.0005 s^-1
  - forward direction
Homo sapiens: histone-lysine N-methyltransferase (EC 2.1.1.43), SETD7 (Q8WTS6), HHT1 (P61830). Source: Structural basis for the methylation site specificity of SET7/9 (PMID 16415881).
  - forward direction; rate law Michaelis-Menten; recombinant; pH 7.5; kcat 0.01833 ± 0.001667 s^-1, concentration(S-Adenosyl-L-methionine) 5e-05 M, Km(Histone H3-K4) 2.9e-05 ± 5e-06 M, kcat/Km(Histone H3-K4) 6.333e+08 ± 1.167e+08 M^-1 s^-1, concentration(Histone H3-K4) 5e-05 to 0.004 M

Reaction: S-Adenosyl-L-methionine + Histone H3-K4 <-> S-Adenosyl-L-homocysteine + Histone H3-[monomethyl]K4 (SABIO-RK)
MetaNetX Reaction: MNXR172514